Relations of Homo sapiens PLCL2 in Comparative Toxicogenomics Database, through Pathway Commons
Pathway Commons computed the links between genes from records about chemicals. Many just mean that two genes share a chemical or a treatment in the cited papers.

PLCL2 has its expression controlled by NOG [PMID 27188386]; PLCL2-AS1 [PMID 33656867]; PPARA [PMID 19710929].
PLCL2 is affected by (+)-catechin [PMID 24763279]; CGP 52608 [PMID 28238834]; Copper [PMID 20971185]; FR900359 [PMID 37730182]; aflatoxin B1 [PMID 20106945]; atrazine [PMID 22378314]; benzo[a]pyrene [PMID 20106945, 27901495]; benzo[a]pyrene diol epoxide I [PMID 19150397]; carbamazepine [PMID 25979313]; cisplatin [PMID 27392435]; coumarin [PMID 35688186]; cyclosporin A [PMID 20106945]; dorsomorphin [PMID 27188386]; formaldehyde [PMID 23416264, 23649840]; isotretinoin [PMID 20436886]; melphalan [PMID 22363485]; methyl methanesulfonate [PMID 23649840]; methylmercury chloride [PMID 28001369]; nickel atom [PMID 24768652]; ozone [PMID 35430440]; paracetamol [PMID 21420995]; phenylmercury acetate [PMID 26272509, 27188386]; pirinixic acid [PMID 19710929]; potassium chromate [PMID 22714537]; silver molecular entity [PMID 29703973].
PLCL2 is affected by trichostatin A [PMID 24935251]; triclosan [PMID 30510588]; valproic acid [PMID 23179753, 24383497, 24935251, 25979313, 27188386, 28001369 and 1 more]; zoledronic acid [PMID 24714768].
PLCL2 is in a complex with RORA.